Curated chemical-gene interactions, Comparative Toxicogenomics Database
Organism: Rattus norvegicus

Effects on cell and tissue processes:
- the compound inhibits the reaction [ferric-adenosine triphosphate complex results in increased membrane lipid catabolic process], in Microsomes, Liver (PMID 8981035)

Compound: Rifabutin (MeSH D017828)
